Mitophagy inhibits pathways of mitochondrial dysfunction and associated cell death and inflammation
NASH is an Inflammatory Disorder: Pathogenic, Prognostic and Therapeutic Implications. Geoffrey C. Farrell, et al. Gut Liver. 2012 Apr;6(2):149-171. PMC3343154, F4

Mitophagy inhibits pathways of mitochondrial dysfunction and associated cell death and inflammation. Mitophagy restitutes physiological cell functioning by inhibiting mitochondrial-related cell death and/or injury arising either from the generation of reactive oxygen-species (ROS) or pro-inflammatory signals, or as a result of mitochondrial membrane permeability transition (MPT). During activation of the intrinsic apoptosis pathway, BH3-only protein members, including BAK and BAX, effect mitochondrial membrane permeabilisation (MOMP) and release of intermembrane space proteins, including cytochrome c which induces a downstream caspase cascade activation that leads to apoptosis. Alternatively, necrotic cell death may be initiated by cyclophilin D-dependent initiation of MPT pore. Once opened, MPT destroys the mitochondrial transmembrane potential (Δψm), thereby abrogating oxidative phosphorylation and exacerbating ROS generation. Excessive ROS formation can activate the NACHT, LRR and PYD domains-containing protein 3 (NALP3) inflammasome. Uncoupling of oxidative phosphorylation can also trigger MPT, during which mtDNA may undergo cytoplasmic translocation, leading to nuclear factor-kappa B (NF-κB) and interferon regulatory factor-dependent inflammatory pathway activation. Importantly, excess intra-mitochondrial ROS is able to mutate mitochondrial DNA (mtDNA), leading to premature aging and mitochondrial inefficiency post-replication (this in turn exacerbates ROS generation through impaired oxidative phosphorylation).
